Regulon: MetR regulon
Species: Vibrio vulnificus CMCP6
Database: RegPrecise 3
Biological process: Methionine biosynthesis
Effector: Homocysteine
Regulator family: LysR
Regulator locus tag: VV1_2218
Regulog: MetR - Vibrionales
Regulator type: Transcription factor
Regulation mode: repressor (activator)
Size: 6 genes in 5 operons
Method: comparative genomics reconstruction; positions are relative to the first gene's start codon

Regulated operons:
Operon glyA
  Site: ATGAAGAAACTGCAT at -153 (score 5)
  glyA (VV1_0286): Serine hydroxymethyltransferase (EC 2.1.2.1)
Operon PF08908-metE2
  Site: ATGAATTTCCTTCAT at -97 (score 5.2)
  PF08908 (VV20997): Protein of unknown function DUF1852
  metE2 (VV20996): Methionine synthase II, vitamin-B12 independent (EC 2.1.1.14)
Operon metE
  Site: ATGAATTTTTCTAAT at -208 (score 4.3)
  metE (VV1_2219): 5-methyltetrahydropteroyltriglutamate--homocysteine methyltransferase (EC 2.1.1.14)
Operon metF
  Site: TTGAGAAAAATTCAT at -130 (score 4.5)
  metF (VV1_1366): 5,10-methylenetetrahydrofolate reductase (EC 1.5.1.20)
Operon metR
  Site: ATTAGAAAAATTCAT at -128 (score 4.3)
  metR (VV1_2218): Homocysteine-responsive transcriptional regulator of methionine metabolism, LysR family
